MNXR200193: reaction in the MetaNetX namespace

Reaction: sn-glycero-3-phospho-1D-myo-inositol + phosphate = 1-(sn-glycero-3-phospho)-3-phospho-1D-myo-inositol + H2O
Mass and charge balanced.
Compounds:
- sn-glycero-3-phospho-1D-myo-inositol (MNXM1517; chebi:58444), C9H18O11P, charge -1, SMILES O=P([O-])(OC[C@H](O)CO)O[C@@H]1[C@H](O)[C@H](O)[C@@H](O)[C@H](O)[C@H]1O
- phosphate (MNXM9; chebi:43474), HO4P, charge -2, SMILES [H]OP(=O)([O-])[O-]
- 1-(sn-glycero-3-phospho)-3-phospho-1D-myo-inositol (MNXM1559960; metacycM:CPD-26203), C9H17O14P2, charge -3, SMILES O=P([O-])([O-])O[C@H]1[C@@H](O)[C@@H](OP(=O)([O-])OC[C@H](O)CO)[C@H](O)[C@@H](O)[C@@H]1O
- H2O (WATER; mnx:WATER), H2O, charge 0, SMILES [H]O[H]
EC numbers: 3.1.3.M14

The same reaction in each source database:
- MetaCyc RXN-23655: 1-(sn-glycero-3-phospho)-3-phospho-1D-myo-inositol + H2O => 1-(sn-glycero-3-phospho)-1D-myo-inositol + phosphate
